Category: S (TC 1.A.1.2)
Organism: Homo sapiens
Source: UniProt family, subfamily

Members (3):
KCNS1, KCNS2, KCNS3